References for The Peptide-appended Pillar[5]arene (PAPA) Family (TC 1.D.177)
============================================================

Barden, D.R. and H. Vashisth. (2021). Water Dynamics in a Peptide-appended Pillar[5]arene Artificial Channel in Lipid and Biomimetic Membranes. Front Chem 9: 753635.